# RLF
Organism: Homo sapiens
Identifier: Q13129
Protein name: Zinc finger protein Rlf

Regulation collected from pathway and interaction resources:
- BIRC6+RPS27A complex activates RLF [SIGNOR; PMID 34199813]
- BIRC6+UBA52 complex activates RLF [SIGNOR; PMID 34199813]
- BIRC6+UBB complex activates RLF [SIGNOR; PMID 34199813]
- BIRC6+UBC complex activates RLF [SIGNOR; PMID 34199813]
- RPS27A+UBE2A complex activates RLF [SIGNOR; PMID 34199813]
- RPS27A+UBE2B complex activates RLF [SIGNOR; PMID 34199813]
- RPS27A+UBE2C complex activates RLF [SIGNOR; PMID 34199813]
- RPS27A+UBE2D1 complex activates RLF [SIGNOR; PMID 34199813]
- RPS27A+UBE2D2 complex activates RLF [SIGNOR; PMID 34199813]
- RPS27A+UBE2D3 complex activates RLF [SIGNOR; PMID 34199813]
- RPS27A+UBE2D4 complex activates RLF [SIGNOR; PMID 34199813]
- RPS27A+UBE2E1 complex activates RLF [SIGNOR; PMID 34199813]
- RPS27A+UBE2E2 complex activates RLF [SIGNOR; PMID 34199813]
- RPS27A+UBE2E3 complex activates RLF [SIGNOR; PMID 34199813]
- RPS27A+UBE2G1 complex activates RLF [SIGNOR; PMID 34199813]
- RPS27A+UBE2G2 complex activates RLF [SIGNOR; PMID 34199813]
- RPS27A+UBE2H complex activates RLF [SIGNOR; PMID 34199813]
- RPS27A+UBE2I complex activates RLF [SIGNOR; PMID 34199813]
- RPS27A+UBE2J1 complex activates RLF [SIGNOR; PMID 34199813]
- RPS27A+UBE2J2 complex activates RLF [SIGNOR; PMID 34199813]
- RPS27A+UBE2K complex activates RLF [SIGNOR; PMID 34199813]
- RPS27A+UBE2L3 complex activates RLF [SIGNOR; PMID 34199813]
- RPS27A+UBE2L5 complex activates RLF [SIGNOR; PMID 34199813]
- RPS27A+UBE2L6 complex activates RLF [SIGNOR; PMID 34199813]
- RPS27A+UBE2M complex activates RLF [SIGNOR; PMID 34199813]
- RPS27A+UBE2N complex activates RLF [SIGNOR; PMID 34199813]
- RPS27A+UBE2NL complex activates RLF [SIGNOR; PMID 34199813]
- RPS27A+UBE2Q1 complex activates RLF [SIGNOR; PMID 34199813]
- RPS27A+UBE2Q2 complex activates RLF [SIGNOR; PMID 34199813]
- RPS27A+UBE2R2 complex activates RLF [SIGNOR; PMID 34199813]
- RPS27A+UBE2S complex activates RLF [SIGNOR; PMID 34199813]
- RPS27A+UBE2T complex activates RLF [SIGNOR; PMID 34199813]
- RPS27A+UBE2U complex activates RLF [SIGNOR; PMID 34199813]
- RPS27A+UBE2V1 complex activates RLF [SIGNOR; PMID 34199813]
- RPS27A+UBE2V2 complex activates RLF [SIGNOR; PMID 34199813]
- RPS27A+UBE2W complex activates RLF [SIGNOR; PMID 34199813]
- RPS27A+UBE2Z complex activates RLF [SIGNOR; PMID 34199813]
- UBA52+UBE2A complex activates RLF [SIGNOR; PMID 34199813]
- UBA52+UBE2B complex activates RLF [SIGNOR; PMID 34199813]
- UBA52+UBE2C complex activates RLF [SIGNOR; PMID 34199813]
- UBA52+UBE2D1 complex activates RLF [SIGNOR; PMID 34199813]
- UBA52+UBE2D2 complex activates RLF [SIGNOR; PMID 34199813]
- UBA52+UBE2D3 complex activates RLF [SIGNOR; PMID 34199813]
- UBA52+UBE2D4 complex activates RLF [SIGNOR; PMID 34199813]
- UBA52+UBE2E1 complex activates RLF [SIGNOR; PMID 34199813]
- UBA52+UBE2E2 complex activates RLF [SIGNOR; PMID 34199813]
- UBA52+UBE2E3 complex activates RLF [SIGNOR; PMID 34199813]
- UBA52+UBE2G1 complex activates RLF [SIGNOR; PMID 34199813]
- UBA52+UBE2G2 complex activates RLF [SIGNOR; PMID 34199813]
- UBA52+UBE2H complex activates RLF [SIGNOR; PMID 34199813]
- UBA52+UBE2I complex activates RLF [SIGNOR; PMID 34199813]
- UBA52+UBE2J1 complex activates RLF [SIGNOR; PMID 34199813]
- UBA52+UBE2J2 complex activates RLF [SIGNOR; PMID 34199813]
- UBA52+UBE2K complex activates RLF [SIGNOR; PMID 34199813]
- UBA52+UBE2L3 complex activates RLF [SIGNOR; PMID 34199813]
- UBA52+UBE2L5 complex activates RLF [SIGNOR; PMID 34199813]
- UBA52+UBE2L6 complex activates RLF [SIGNOR; PMID 34199813]
- UBA52+UBE2M complex activates RLF [SIGNOR; PMID 34199813]
- UBA52+UBE2N complex activates RLF [SIGNOR; PMID 34199813]
- UBA52+UBE2NL complex activates RLF [SIGNOR; PMID 34199813]
- UBA52+UBE2Q1 complex activates RLF [SIGNOR; PMID 34199813]
- UBA52+UBE2Q2 complex activates RLF [SIGNOR; PMID 34199813]
- UBA52+UBE2R2 complex activates RLF [SIGNOR; PMID 34199813]
- UBA52+UBE2S complex activates RLF [SIGNOR; PMID 34199813]
- UBA52+UBE2T complex activates RLF [SIGNOR; PMID 34199813]
- UBA52+UBE2U complex activates RLF [SIGNOR; PMID 34199813]
- UBA52+UBE2V1 complex activates RLF [SIGNOR; PMID 34199813]
- UBA52+UBE2V2 complex activates RLF [SIGNOR; PMID 34199813]
- UBA52+UBE2W complex activates RLF [SIGNOR; PMID 34199813]
- UBA52+UBE2Z complex activates RLF [SIGNOR; PMID 34199813]
- UBB+UBE2A complex activates RLF [SIGNOR; PMID 34199813]
- UBB+UBE2B complex activates RLF [SIGNOR; PMID 34199813]
- UBB+UBE2C complex activates RLF [SIGNOR; PMID 34199813]
- UBB+UBE2D1 complex activates RLF [SIGNOR; PMID 34199813]
- UBB+UBE2D2 complex activates RLF [SIGNOR; PMID 34199813]
- UBB+UBE2D3 complex activates RLF [SIGNOR; PMID 34199813]
- UBB+UBE2D4 complex activates RLF [SIGNOR; PMID 34199813]
- UBB+UBE2E1 complex activates RLF [SIGNOR; PMID 34199813]
- UBB+UBE2E2 complex activates RLF [SIGNOR; PMID 34199813]
- UBB+UBE2E3 complex activates RLF [SIGNOR; PMID 34199813]
- UBB+UBE2G1 complex activates RLF [SIGNOR; PMID 34199813]
- UBB+UBE2G2 complex activates RLF [SIGNOR; PMID 34199813]
- UBB+UBE2H complex activates RLF [SIGNOR; PMID 34199813]
- UBB+UBE2I complex activates RLF [SIGNOR; PMID 34199813]
- UBB+UBE2J1 complex activates RLF [SIGNOR; PMID 34199813]
- UBB+UBE2J2 complex activates RLF [SIGNOR; PMID 34199813]
- UBB+UBE2K complex activates RLF [SIGNOR; PMID 34199813]
- UBB+UBE2L3 complex activates RLF [SIGNOR; PMID 34199813]
- UBB+UBE2L5 complex activates RLF [SIGNOR; PMID 34199813]
- UBB+UBE2L6 complex activates RLF [SIGNOR; PMID 34199813]
- UBB+UBE2M complex activates RLF [SIGNOR; PMID 34199813]
- UBB+UBE2N complex activates RLF [SIGNOR; PMID 34199813]
- UBB+UBE2NL complex activates RLF [SIGNOR; PMID 34199813]
- UBB+UBE2Q1 complex activates RLF [SIGNOR; PMID 34199813]
- UBB+UBE2Q2 complex activates RLF [SIGNOR; PMID 34199813]
- UBB+UBE2R2 complex activates RLF [SIGNOR; PMID 34199813]
- UBB+UBE2S complex activates RLF [SIGNOR; PMID 34199813]
- UBB+UBE2T complex activates RLF [SIGNOR; PMID 34199813]
- UBB+UBE2U complex activates RLF [SIGNOR; PMID 34199813]
- UBB+UBE2V1 complex activates RLF [SIGNOR; PMID 34199813]
- UBB+UBE2V2 complex activates RLF [SIGNOR; PMID 34199813]
- UBB+UBE2W complex activates RLF [SIGNOR; PMID 34199813]
- UBB+UBE2Z complex activates RLF [SIGNOR; PMID 34199813]
- UBC+UBE2A complex activates RLF [SIGNOR; PMID 34199813]
- UBC+UBE2B complex activates RLF [SIGNOR; PMID 34199813]
- UBC+UBE2C complex activates RLF [SIGNOR; PMID 34199813]
- UBC+UBE2D1 complex activates RLF [SIGNOR; PMID 34199813]
- UBC+UBE2D2 complex activates RLF [SIGNOR; PMID 34199813]
- UBC+UBE2D3 complex activates RLF [SIGNOR; PMID 34199813]
- UBC+UBE2D4 complex activates RLF [SIGNOR; PMID 34199813]
- UBC+UBE2E1 complex activates RLF [SIGNOR; PMID 34199813]
- UBC+UBE2E2 complex activates RLF [SIGNOR; PMID 34199813]
- UBC+UBE2E3 complex activates RLF [SIGNOR; PMID 34199813]
- UBC+UBE2G1 complex activates RLF [SIGNOR; PMID 34199813]
- UBC+UBE2G2 complex activates RLF [SIGNOR; PMID 34199813]
- UBC+UBE2H complex activates RLF [SIGNOR; PMID 34199813]
- UBC+UBE2I complex activates RLF [SIGNOR; PMID 34199813]
- UBC+UBE2J1 complex activates RLF [SIGNOR; PMID 34199813]
- UBC+UBE2J2 complex activates RLF [SIGNOR; PMID 34199813]
- UBC+UBE2K complex activates RLF [SIGNOR; PMID 34199813]
- UBC+UBE2L3 complex activates RLF [SIGNOR; PMID 34199813]
- UBC+UBE2L5 complex activates RLF [SIGNOR; PMID 34199813]
- UBC+UBE2L6 complex activates RLF [SIGNOR; PMID 34199813]
- UBC+UBE2M complex activates RLF [SIGNOR; PMID 34199813]
- UBC+UBE2N complex activates RLF [SIGNOR; PMID 34199813]
- UBC+UBE2NL complex activates RLF [SIGNOR; PMID 34199813]
- UBC+UBE2Q1 complex activates RLF [SIGNOR; PMID 34199813]
- UBC+UBE2Q2 complex activates RLF [SIGNOR; PMID 34199813]
- UBC+UBE2R2 complex activates RLF [SIGNOR; PMID 34199813]
- UBC+UBE2S complex activates RLF [SIGNOR; PMID 34199813]
- UBC+UBE2T complex activates RLF [SIGNOR; PMID 34199813]
- UBC+UBE2U complex activates RLF [SIGNOR; PMID 34199813]
- UBC+UBE2V1 complex activates RLF [SIGNOR; PMID 34199813]
- UBC+UBE2V2 complex activates RLF [SIGNOR; PMID 34199813]
- UBC+UBE2W complex activates RLF [SIGNOR; PMID 34199813]
- UBC+UBE2Z complex activates RLF [SIGNOR; PMID 34199813]
- AR (Androgen receptor) regulates transcription of RLF [HTRIdb; PMID 20610535]
- EPAS1 (Endothelial PAS domain-containing protein 1) regulates transcription of RLF [PAZAR; PMID 20061373]
- FOXP3 (Forkhead box protein P3) regulates transcription of RLF [HTRIdb; PMID 20554955]
- RBPJ (Recombining binding protein suppressor of hairless) induces transcription of RLF [TFactS; PMID 15979417]
- Binding partners, no direction known: GCH1 [HPRD, SPIKE; PMID 16696853, 17145710]; PRPF40A [HPRD, SPIKE; PMID 15231748, 16713569]; RIT2 [HPRD, InnateDB; PMID 10545207]

Intercellular roles and location: intracellular